Organism: Xanthomonas oryzae pv. oryzae (strain PXO99A)

Sub-pathway: 7,8-dihydroneopterin triphosphate from GTP
Step 1 of 1: GTP cyclohydrolase FolE2, gene folE2 (PXO_00695), UniProt B2SJL4, EC 3.5.4.16
  GTP + H2O = 7,8-dihydroneopterin 3'-triphosphate + formate + H(+) [RHEA:17473]
  Function: Converts GTP to 7,8-dihydroneopterin triphosphate.
  Evidence for the pathway: by sequence model

Pathway: 7,8-dihydroneopterin triphosphate biosynthesis (cofactor biosynthesis) in Xanthomonas oryzae pv. oryzae (strain PXO99A).
